Pathway figure: Isoprenoid biosynthetic pathway
Paper: Metabolic engineering for the microbial production of isoprenoids: Carotenoids and isoprenoid-based biofuels. Fu-Xing Niu, et al. Synth Syst Biotechnol. 2017 Sep;2(3):167-175. PMC5655344, Fig. 1

Caption: Isoprenoid biosynthetic pathway. G3P: Glyceraldehyde 3-phosphate; DXP: 1-deoxy-d-xylulose-5-phosphate; MEP: 2-C-methyl-D-erythritol-4-phosphate; CDP-ME: 4-diphosphocytidyl-2-C-methyl-D-erythritol; CDP-MEP: 4-diphosphocytidyl-2-C-methyl-D-erythritol-2-phosphate; MEcPP: 2-C-methyl-D-erythritol-2,4-cyclodiphosphate; HMB-PP: 4-hydroxy-3-mehtyl-butenyl 1-diphosphate; HMG-CoA: 3-hydroxy-3-methyl-glutaryl-CoA; Mev-P: Mevalonate 5-phosphate; Mev-PP: Mevalonate diphosphate; IPP: Isopentenyl diphosphate; DMAPP: Dimethylallyl diphosphate; GPP: Geranyl diphosphate; FPP: Farnesyl diphosphate; GGPP: Geranylgeranyl diphosphate; Dxs: 1-deoxy-d-xylulose-5-phosphate synthase; IspC: 1-D-deoxy-d-xylulose 5-phosphate reductoisomerase; IspD: 2-C-methyl-D-erythritol-4-phosphate cytidylyltransferase; IspE: 4-diphosphocytidyl-2-C-methyl-D-erythritol kinase; IspF: 2-C-methyl-D-erythritol-2,4-cyclodiphosphate synthase; IspG: 1-hydroxy-2-methyl-2-(E)-butenyl-4-diphosphate synthase; IspH: 4-hydroxy-3-methyl-2-(E)-butenyl-4-diphosphate reductase; Idi: Isopentenyl diphosphate isomerase; AtoB: Acetoacetyl-CoA synthase; HMGS: Hydroxymethylglutaryl-CoA synthase; HMGR: Hydroxymethylglutaryl-CoA reductase; MK: Mevalonate kinase; PMK: Phosphomevalonate kinase; PMD: Mevalonate diphosphate decarboxylase; GPPS: GPP synthase; FPPS: FPP synthase; GGPPS: GGPP synthase; TS: terpene synthase.
